MNXR157693: Galactolipid galactosyltransferase(18:1(9Z)/16:2(9Z,12Z))

Reaction: Digalactosyl-diacylglycerol(18:1(9Z)/16:2(9Z,12Z)) (MNXM1092841) + 1,2-Diacyl-sn-glycerol (1-(9Z)-octadecenoyl,2-hexadecanoyl, 18:1(9Z)/16:0) (MNXM146745) = 1,2-Diacyl-3-O-galactosyl-sn-glycerol(18:1(9Z)/16:2(9Z,12Z)) (MNXM1093374) + Monogalactosyldiacylglycerol (1-(9Z)-octadecenoyl,2-hexadecanoyl, 18:1(9Z)/16:0) (MNXM146593)
Not balanced or not checked.
Compounds:
- Digalactosyl-diacylglycerol(18:1(9Z)/16:2(9Z,12Z)) (MNXM1092841; biggM:dgdg1819Z162n4)
- 1,2-Diacyl-sn-glycerol (1-(9Z)-octadecenoyl,2-hexadecanoyl, 18:1(9Z)/16:0) (MNXM146745; biggM:12dgr1819Z160)
- 1,2-Diacyl-3-O-galactosyl-sn-glycerol(18:1(9Z)/16:2(9Z,12Z)) (MNXM1093374; biggM:mgdg1819Z162n4)
- Monogalactosyldiacylglycerol (1-(9Z)-octadecenoyl,2-hexadecanoyl, 18:1(9Z)/16:0) (MNXM146593; biggM:mgdg1819Z160)

The same reaction in each source database:
- BiGG GGGT_OLE_HDDE_5_h (Galactolipid galactosyltransferase(18:1(9Z)/16:2(9Z,12Z))): 1,2-Diacyl-sn-glycerol (1-(9Z)-octadecenoyl,2-hexadecanoyl, 18:1(9Z)/16:0) + Digalactosyl-diacylglycerol(18:1(9Z)/16:2(9Z,12Z)) = Monogalactosyldiacylglycerol (1-(9Z)-octadecenoyl,2-hexadecanoyl, 18:1(9Z)/16:0) + 1,2-Diacyl-3-O-galactosyl-sn-glycerol(18:1(9Z)/16:2(9Z,12Z))
